Licorice-saponin L3
KEGG glycan G00373
Also called: Saponin B; Soyasaponin; Subproside II; (GlcA)1 (LAra)1 (LRha)1

## Properties
  Mass: 472.4
  Composition: (GlcA)1 (LAra)1 (LRha)1

## Cross-references
  CCSD
  :
  1542
  10300
  10304
  15472
  15478
  15490
  15753
  17081
  17899
  18099
  18105
  18109
  22396
  22898
  23286
  26562
  28637
  28644
  33296
  33297
  34077
  38955
  38959
  48361
  GlyTouCan:
  G86174TD
  JCGGDB:
  JCGG-STR008034
